Folate biosynthesis in Acinetobacter baumannii AYE
Subsystem of Curated model of A. baumannii AYE (BioModels MODEL2406250007), a genome-scale metabolic model of Acinetobacter baumannii AYE. It holds 14 reactions and 17 genes.

1. GTP cyclohydrolase I, EC 3.5.4.16
   GTP + H2O => 2-Amino-4-hydroxy-6-(erythro-1,2,3-trihydroxypropyl)dihydropteridine triphosphate + Formate + H+  (cytosol)
   Genes: ABAYE_RS06005

2. 6-pyruvoyltetrahydropterin synthase, EC 4.2.3.12
   2-Amino-4-hydroxy-6-(erythro-1,2,3-trihydroxypropyl)dihydropteridine triphosphate => 6-Pyruvoyl-5,6,7,8-tetrahydropterin + Inorganic triphosphate  (cytosol)
   Genes: ABAYE_RS10560

3. Alkaline phosphatase  Dihydroneopterin, EC 3.1.3.1
   2-Amino-4-hydroxy-6-(erythro-1,2,3-trihydroxypropyl)dihydropteridine triphosphate + 3 H2O <=> Dihydroneopterin + 2 H+ + 3 Phosphate  (cytosol)
   Genes: ABAYE_RS04585

4. Dihydroneopterin aldolase
   Dihydroneopterin <=> 2 Amino 4 hydroxy 6 hydroxymethyl 7 8 dihydropteridine + Glycolaldehyde  (cytosol)
   Genes: ABAYE_RS07485

5. 2-amino-4-hydroxy-6-hydroxymethyldihydropteridine diphosphokinase
   2 Amino 4 hydroxy 6 hydroxymethyl 7 8 dihydropteridine + ATP => 2 Amino 4 hydroxy 6 hydroxymethyl 7 8 dihydropteridine diphosphate C7H8N5O8P2 + AMP + H+  (cytosol)
   Genes: ABAYE_RS07490 or ABAYE_RS15840

6. DHPSSS
   2 Amino 4 hydroxy 6 hydroxymethyl 7 8 dihydropteridine diphosphate C7H8N5O8P2 + 4-Aminobenzoate => Dihydropteroate  (cytosol)
   Genes: ABAYE_RS04565 or ABAYE_RS17740 or ABAYE_RS17940 or ABAYE_RS17960

7. Dihydrofolate synthase, EC 6.3.2.12, 6.3.2.17
   ATP + Dihydropteroate + L-Glutamate => ADP + 7,8-Dihydrofolate + H+ + Phosphate  (cytosol)
   Genes: ABAYE_RS03620

8. Dihydropteroate synthase
   2 Amino 4 hydroxy 6 hydroxymethyl 7 8 dihydropteridine + 4-Aminobenzoate => Dihydropteroate + H2O  (cytosol)
   Genes: ABAYE_RS04565 or ABAYE_RS17740 or ABAYE_RS17940 or ABAYE_RS17960

9. Dihydroneopterin monophosphate dephosphorylase, EC 3.6.1.-
   Dihydroneopterin monophosphate + H2O => Dihydroneopterin + Phosphate  (cytosol)
   Genes: ABAYE_RS17045

10. 4-amino-4-deoxychorismate synthase, EC 2.6.1.85
   Chorismate + L-Glutamine => 4-amino-4-deoxychorismate + L-Glutamate  (cytosol)
   Genes: ABAYE_RS05165

11. 4-aminobenzoate synthase, EC 4.1.3.38
   4-amino-4-deoxychorismate => 4-Aminobenzoate + H+ + Pyruvate  (cytosol)
   Genes: ABAYE_RS15585

12. 5,6,7,8-Tetrahydrofolate:NADP+ oxidoreductase, EC 1.5.1.3
   Folate + 2 H+ + 2 NADPH => 2 NADP+ + 5,6,7,8-Tetrahydrofolate  (cytosol)
   Genes: ABAYE_RS16490 or ABAYE_RS19460 or ABAYE_RS18090

13. Dihydrofolate:NAD+ oxidoreductase, EC 1.5.1.3
   Folate + H+ + NADH => 7,8-Dihydrofolate + NAD+  (cytosol)
   Genes: ABAYE_RS16490 or ABAYE_RS19460 or ABAYE_RS18090

14. 5,6,7,8-Tetrahydrofolate:NAD+ oxidoreductase, EC 1.5.1.3
   Folate + 2 H+ + 2 NADH => 2 NAD+ + 5,6,7,8-Tetrahydrofolate  (cytosol)
   Genes: ABAYE_RS16490 or ABAYE_RS19460 or ABAYE_RS18090